Pathway figure: Utility of l-carnitine for preventing liver tumors derived from metabolic dysfunction–associated steatohepatitis
Paper: Potential utility of l-carnitine for preventing liver tumors derived from metabolic dysfunction–associated steatohepatitis. Junyan Lyu, et al. Hepatol Commun. 2024 May;8(5):e0425. PMC11019826, F8
Automatic matches of the figure's words to Homo sapiens gene names (unchecked): EGR1, NEDD9, NDUFA13

Caption: Schematic representation of how l-carnitine prevents the progression of MASH and the development of liver tumors. Insulin resistance, lipid peroxidation, and reactive oxygen species generation in MASH liver induce the expression of the stress-induced transcriptional factor EGR1. TGF-β1 accelerates the pathophysiology of MASH by acting as a positive feedback regulator between MASH and EGR1, which potentially activates the NEDD9/FAK/AKT oncogenic signaling pathway. l-carnitine could ameliorate EGR1-mediated NEDD9 expression by reducing ROS generation, improving lipid metabolism, and activating anti-inflammatory activity. Abbreviations: EGR1, early growth response 1; FAK, focal adhesion kinase; MASH, metabolic dysfunction–associated steatohepatitis; NEDD9, neural precursor cell expressed, developmentally downregulated protein 9; ROS, reactive oxygen species.
